Pathway figure: Systems Biology Investigation of cAMP Modulation to Increase SMN Levels for the Treatment of Spinal Muscular Atrophy
Paper: Systems Biology Investigation of cAMP Modulation to Increase SMN Levels for the Treatment of Spinal Muscular Atrophy. Sean G. Mack, et al. PLoS One. 2014;9(12):e115473. PMC4267815, F1
Automatic matches of the figure's words to Homo sapiens gene names (unchecked): PRKACA, CREB3L2, CREB5, ATF1, CREB1, CREB3L3, CREB3L1, PDE4A, CREB3, PRKACB, CREB3L4, PDE10A, PDE4B, TFPI, PDE3B, ATF2, PDE11A, PDE1A, CREM, ADCY1, PRKACG, PRKAR1A, ADCY2, PRKAR2A, PRKAR2B, SMN2, PRKAR1B, PDE7A, PDE7B, PDE6B, PDE8B, ADCY7, PDE1C, PDE2A, PDE3A, ADCY4, PDE4C, PDE4D, PDE6A, ADCY8, PDE6C, PDE8A, ADCY3, ADCY10, PDE1B, ADCY9, ADCY6, ADCY5, PDE9A

Caption: In this signaling cascade, ligand activation of the membrane bound G protein-coupled receptors such as the β-adrenergic receptor (βAR) results in the dissociation of the Gα,s subunit from the receptor. Gα,s then activates adenylyl cyclase (AC). Once stimulated, AC produces cAMP by cyclizing intracellular ATP. cAMP then activates a serine/threonine kinase known as cAMP-dependent protein kinase—or protein kinase A (PKA). The regulatory subunits of PKA are then released and the catalytic subunit acts on many downstream targets including the cAMP-response element-binding (CREB) protein. Phosphorylated CREB (phospho-CREB) binds to cAMP response elements (CREs) with the promoter regions of various genes including SMN2. cAMP signaling is attenuated by cyclic nucleotide phosphodiesterases (PDEs) which break down cAMP into AMP.
